Reaction: NADH (MNXM10) + Ascorbate radical (MNXM1106980) = L-ascorbate (MNXM727871) + NAD(+) (MNXM8)
Not balanced or not checked.

The same reaction in each source database:
- ModelSEED: NAD + L-Ascorbate = NADH + H+ + Ascorbate radical

Names: R_NADH_monodehydroascorbate_oxidoreductase; R_R00095_c

Source identifiers: ModelSEED rxn31387
MetaNetX MNXR179775
